Resveratrol (part 21 of 38)
Homo sapiens, Comparative Toxicogenomics Database, MeSH D000077185

- Cyclodextrins inhibits the reaction [Resveratrol results in increased phosphorylation of and results in increased activity of NOS3 protein] (PMID 18296501)
- [Fulvestrant co-treated with MK-886] inhibits the reaction [Resveratrol results in increased expression of NOS3 mRNA] (PMID 21791144)
- Pertussis Toxin inhibits the reaction [Resveratrol results in increased phosphorylation of and results in increased activity of NOS3 protein] (PMID 18296501)
- Resveratrol inhibits the reaction [Glucose results in decreased expression of NOS3 mRNA] (PMID 20960276)
- Resveratrol inhibits the reaction [[Hydrogen Peroxide results in decreased activity of NOS3 protein] which results in decreased chemical synthesis of Nitric Oxide] (PMID 22358095)
- Resveratrol inhibits the reaction [Hydrogen Peroxide results in decreased expression of NOS3 protein] (PMID 22902249, 23859249)
- Resveratrol inhibits the reaction [Oxygen deficiency results in increased expression of NOS3 protein] (PMID 23452621)
- Resveratrol inhibits the reaction [Oxygen deficiency results in increased expression of NOS3 protein modified form] (PMID 23452621)
- Resveratrol promotes the reaction [Capsaicin results in increased expression of NOS3 protein] (PMID 19846903)
- Resveratrol promotes the reaction [Hydrogen Peroxide results in increased expression of NOS3 mRNA] (PMID 18234130)
- Resveratrol promotes the reaction [NOS3 protein binds to SIRT1 protein] (PMID 23463510)
- Resveratrol results in increased activity of and results in increased expression of NOS3 protein (PMID 12270858)
- [Resveratrol results in increased activity of NOS3 protein] which results in increased chemical synthesis of Nitric Oxide (PMID 12270858, 18716157)
- [Resveratrol results in increased activity of PPARA protein] which results in increased expression of NOS3 mRNA (PMID 21791144)
- [Resveratrol results in increased activity of PPARA protein] which results in increased expression of NOS3 protein (PMID 21791144)
- [[Resveratrol results in increased activity of PPARA protein] which results in increased expression of NOS3 protein] which results in increased chemical synthesis of Nitric Oxide (PMID 21791144)
- Resveratrol results in increased expression of and results in increased activity of NOS3 protein (PMID 17052855)
- Resveratrol results in increased expression of and results in increased stability of NOS3 mRNA (PMID 12270858)
- [Resveratrol results in increased expression of NOS3 protein] which results in increased chemical synthesis of Nitric Oxide (PMID 21791144)
- Resveratrol results in increased phosphorylation of and results in increased activity of NOS3 protein (PMID 18296501, 22314268)
- [Resveratrol results in increased phosphorylation of and results in increased activity of NOS3 protein] which results in increased abundance of Nitric Oxide (PMID 22314268)
- [Resveratrol results in increased phosphorylation of and results in increased activity of NOS3 protein] which results in increased chemical synthesis of Nitric Oxide (PMID 18296501)
- SIRT1 protein affects the reaction [Resveratrol inhibits the reaction [Glucose results in decreased expression of NOS3 mRNA]] (PMID 20960276)
- SIRT1 protein affects the reaction [Resveratrol results in increased expression of NOS3 mRNA] (PMID 23583951)
- SIRT1 protein affects the reaction [Resveratrol results in increased expression of NOS3 protein] (PMID 23583951)
- TP53 affects the reaction [Capsaicin promotes the reaction [Resveratrol results in increased expression of NOS3 protein]] (PMID 19846903)
- TP53 affects the reaction [Resveratrol promotes the reaction [Capsaicin results in increased expression of NOS3 protein]] (PMID 19846903)
- TP53 affects the reaction [Resveratrol results in increased expression of NOS3 protein] (PMID 19846903)
- U 0126 inhibits the reaction [Resveratrol results in increased phosphorylation of and results in increased activity of NOS3 protein] (PMID 22314268)
- U 0126 inhibits the reaction [[Resveratrol results in increased phosphorylation of and results in increased activity of NOS3 protein] which results in increased abundance of Nitric Oxide] (PMID 22314268)
- Wortmannin inhibits the reaction [Resveratrol results in increased phosphorylation of and results in increased activity of NOS3 protein] (PMID 18296501)
- MRK 003 inhibits the reaction [Resveratrol results in increased activity of NOTCH1] (PMID 21743969)
- NOTCH1 mutant form inhibits the reaction [Resveratrol results in increased expression of PAX8 mRNA] (PMID 23594881)
- NOTCH1 mutant form inhibits the reaction [Resveratrol results in increased expression of SLC5A5 mRNA] (PMID 23594881)
- [Plant Extracts co-treated with Resveratrol] results in decreased expression of NOVA2 mRNA (PMID 23557933)
- Resveratrol inhibits the reaction [Lipopolysaccharides results in increased expression of NOX1 mRNA] (PMID 26667767)
- [Plant Extracts co-treated with Resveratrol] results in decreased expression of NOX4 mRNA (PMID 23557933)
- [Plant Extracts co-treated with Resveratrol] results in decreased expression of NOXO1 mRNA (PMID 23557933)
- [Plant Extracts co-treated with Resveratrol] results in decreased expression of NPAP1 mRNA (PMID 23557933)
- [Coumestrol co-treated with Resveratrol] results in decreased expression of NPAS3 mRNA (PMID 19167446)
- [Plant Extracts co-treated with Resveratrol] results in decreased expression of NPAS3 mRNA (PMID 23557933)
- [Plant Extracts co-treated with Resveratrol] results in decreased expression of NPB mRNA (PMID 23557933)
- [Plant Extracts co-treated with Resveratrol] results in decreased expression of NPBWR2 mRNA (PMID 23557933)
- [Plant Extracts co-treated with Resveratrol] results in increased expression of NPC2 mRNA (PMID 23557933)
- [Plant Extracts co-treated with Resveratrol] results in decreased expression of NPDC1 mRNA (PMID 23557933)
- [Plant Extracts co-treated with Resveratrol] results in increased expression of NPEPPS mRNA (PMID 23557933)
- [Plant Extracts co-treated with Resveratrol] results in decreased expression of NPFFR1 mRNA (PMID 23557933)
- [Plant Extracts co-treated with Resveratrol] results in decreased expression of NPNT mRNA (PMID 23557933)
- [Plant Extracts co-treated with Resveratrol] results in decreased expression of NPPA mRNA (PMID 23557933)
- [Plant Extracts co-treated with Resveratrol] results in decreased expression of NPPB mRNA (PMID 23557933)
- [Plant Extracts co-treated with Resveratrol] results in decreased expression of NPR1 mRNA (PMID 23557933)
- [Plant Extracts co-treated with Resveratrol] results in decreased expression of NPTXR mRNA (PMID 23557933)
- [Plant Extracts co-treated with Resveratrol] results in decreased expression of NPW mRNA (PMID 23557933)
- [Plant Extracts co-treated with Resveratrol] results in decreased expression of NPY mRNA (PMID 23557933)
- [Coumestrol co-treated with Resveratrol] results in increased expression of NPY1R mRNA (PMID 19167446)
- [Plant Extracts co-treated with Resveratrol] results in decreased expression of NPY2R mRNA (PMID 23557933)
- [indole-3-carbinol co-treated with Resveratrol] results in increased expression of NQO1 mRNA (PMID 32070777)
- [phenethyl isothiocyanate co-treated with Resveratrol] results in increased expression of NQO1 mRNA (PMID 32070777)
- [Resveratrol co-treated with Arsenic Trioxide] results in increased expression of NQO1 protein (PMID 29876539)
- [Resveratrol co-treated with Plant Extracts] results in increased expression of NQO1 mRNA (PMID 21289251)
- [Resveratrol co-treated with Plant Extracts] results in increased expression of NQO1 protein (PMID 21289251)
- [Resveratrol co-treated with Polyphenols] results in increased expression of NQO1 mRNA (PMID 21289251)
- [Resveratrol co-treated with Polyphenols] results in increased expression of NQO1 protein (PMID 21289251)
- [Resveratrol co-treated with xanthohumol] results in increased expression of NQO1 mRNA (PMID 32070777)
- Resveratrol inhibits the reaction [deoxynivalenol results in decreased expression of NQO1 protein] (PMID 37419272)
- Resveratrol inhibits the reaction [Estradiol results in decreased expression of NQO1 mRNA] (PMID 25130429)
- Resveratrol inhibits the reaction [Estradiol results in decreased expression of NQO1 protein] (PMID 25130429)
- Resveratrol promotes the reaction [Paraquat results in increased expression of NQO1 mRNA] (PMID 22493042)
- Resveratrol results in increased expression of and affects the localization of NQO1 protein (PMID 16759640)
- Resveratrol results in increased expression of and results in increased activity of NQO1 protein (PMID 16948474, 18423413)
- [Coumestrol co-treated with Resveratrol] results in increased expression of NQO2 mRNA (PMID 19167446)
- NQO2 protein promotes the reaction [Resveratrol results in decreased expression of RELA protein] (PMID 19661309)
- Resveratrol binds to and results in decreased activity of NQO2 protein (PMID 15350128, 23953689)
- Resveratrol inhibits the reaction [[NQO2 protein results in increased oxidation of 1-benzyl-1,4-dihydronicotinamide] which results in increased reduction of Ubiquinone Q2] (PMID 20399199)
- Resveratrol inhibits the reaction [[NQO2 protein results in increased oxidation of 1-benzyl-1,4-dihydronicotinamide] which results in increased reduction of Vitamin K 3] (PMID 20399199)
- Resveratrol inhibits the reaction [[NQO2 protein results in increased oxidation of nicotinamide-beta-riboside] which results in increased reduction of Ubiquinone Q2] (PMID 20399199)
- Resveratrol inhibits the reaction [[NQO2 protein results in increased oxidation of nicotinamide-beta-riboside] which results in increased reduction of Vitamin K 3] (PMID 20399199)
- Resveratrol inhibits the reaction [NQO2 protein results in increased reduction of 2,6-Dichloroindophenol] (PMID 29281794)
- Resveratrol inhibits the reaction [NQO2 protein results in increased reduction of thiazolyl blue] (PMID 29281794)
- Resveratrol inhibits the reaction [NQO2 protein results in increased reduction of Vitamin K 3] (PMID 29281794)
- Resveratrol results in increased expression of and affects the localization of NQO2 protein (PMID 16759640)
- [Plant Extracts co-treated with Resveratrol] results in decreased expression of NR0B2 mRNA (PMID 23557933)
- PRKAA1 mutant form inhibits the reaction [Resveratrol results in increased expression of NR0B2 mRNA] (PMID 26044878)
- PRKAA2 mutant form inhibits the reaction [Resveratrol results in increased expression of NR0B2 mRNA] (PMID 26044878)
- SIRT1 mutant form inhibits the reaction [Resveratrol results in increased expression of NR0B2 mRNA] (PMID 26044878)
- sirtinol inhibits the reaction [Resveratrol results in increased expression of NR0B2 mRNA] (PMID 26044878)
- Resveratrol inhibits the reaction [T0901317 results in increased expression of NR1H3 mRNA] (PMID 23651738)
- ZM 241385 inhibits the reaction [Resveratrol results in increased expression of NR1H3 protein] (PMID 23041272)
- Resveratrol binds to and results in increased activity of NR1I2 protein (PMID 20869355)
- Resveratrol inhibits the reaction [NR1I2 protein results in decreased uptake of and results in decreased metabolism of Glucose] (PMID 26616219)
- Resveratrol results in increased activity of and results in increased expression of NR1I2 protein (PMID 29933105)
- sulforaphane inhibits the reaction [Resveratrol results in increased activity of NR1I2 protein] (PMID 29933105)
- PK 11195 results in decreased susceptibility to [Resveratrol binds to and results in increased activity of NR1I3 protein alternative form] (PMID 20869355)
- [Plant Extracts co-treated with Resveratrol] results in decreased expression of NR1I3 mRNA (PMID 23557933)
- Resveratrol binds to and results in decreased activity of NR1I3 protein alternative form (PMID 20869355)
- Resveratrol binds to and results in increased activity of NR1I3 protein alternative form (PMID 20869355)
- [Plant Extracts co-treated with Resveratrol] results in decreased expression of NR2F1 mRNA (PMID 23557933)
- [Coumestrol co-treated with Resveratrol] results in decreased expression of NR2F2 mRNA (PMID 19167446)
- [Coumestrol co-treated with Resveratrol] results in decreased expression of NR3C1 mRNA (PMID 19167446)
- [Plant Extracts co-treated with Resveratrol] results in increased expression of NR3C1 mRNA (PMID 23557933)
- [Plant Extracts co-treated with Resveratrol] results in decreased expression of NR5A1 mRNA (PMID 23557933)
- [Plant Extracts co-treated with Resveratrol] results in decreased expression of NRAP mRNA (PMID 23557933)
- [Plant Extracts co-treated with Resveratrol] results in increased expression of NRAS mRNA (PMID 23557933)
- [Plant Extracts co-treated with Resveratrol] results in increased expression of NRDE2 mRNA (PMID 23557933)
- 1H-(1,2,4)oxadiazolo(4,3-a)quinoxalin-1-one inhibits the reaction [Resveratrol results in increased expression of NRF1 mRNA] (PMID 24041027)
- Fulvestrant inhibits the reaction [Resveratrol results in increased expression of NRF1 mRNA] (PMID 22105178)
- [Plant Extracts co-treated with Resveratrol] results in increased expression of NRF1 mRNA (PMID 23557933)
- Resveratrol inhibits the reaction [Hydrogen Peroxide results in decreased expression of NRF1 mRNA] (PMID 23859249)
- Resveratrol promotes the reaction [lipopolysaccharide, E coli O55-B5 results in increased expression of NRF1 mRNA] (PMID 24041027)
- tin protoporphyrin IX inhibits the reaction [Resveratrol promotes the reaction [lipopolysaccharide, E coli O55-B5 results in increased expression of NRF1 mRNA]] (PMID 24041027)
- tin protoporphyrin IX inhibits the reaction [Resveratrol results in increased expression of NRF1 mRNA] (PMID 24041027)
- [Plant Extracts co-treated with Resveratrol] results in decreased expression of NRG2 mRNA (PMID 23557933)
- [Plant Extracts co-treated with Resveratrol] results in increased expression of NRIP1 mRNA (PMID 23557933)
- [Coumestrol co-treated with Resveratrol] results in increased expression of NRM mRNA (PMID 19167446)
- [Plant Extracts co-treated with Resveratrol] results in decreased expression of NRSN2 mRNA (PMID 23557933)
- [Plant Extracts co-treated with Resveratrol] results in decreased expression of NRXN3 mRNA (PMID 23557933)
- [Coumestrol co-treated with Resveratrol] results in increased expression of NSD2 mRNA (PMID 19167446)
- [Plant Extracts co-treated with Resveratrol] results in increased expression of NSD3 mRNA (PMID 23557933)
- [Plant Extracts co-treated with Resveratrol] results in increased expression of NSFL1C mRNA (PMID 23557933)
- [Plant Extracts co-treated with Resveratrol] results in increased expression of NSMCE1 mRNA (PMID 23557933)
- [Plant Extracts co-treated with Resveratrol] results in increased expression of NSMCE2 mRNA (PMID 23557933)
- [Plant Extracts co-treated with Resveratrol] results in increased expression of NSMCE4A mRNA (PMID 23557933)
- [Plant Extracts co-treated with Resveratrol] results in increased expression of NSRP1 mRNA (PMID 23557933)
- [Plant Extracts co-treated with Resveratrol] results in increased expression of NSUN2 mRNA (PMID 23557933)
- [Plant Extracts co-treated with Resveratrol] results in increased expression of NSUN6 mRNA (PMID 23557933)
- [Plant Extracts co-treated with Resveratrol] results in decreased expression of NT5C1A mRNA (PMID 23557933)
- [Plant Extracts co-treated with Resveratrol] results in increased expression of NT5C2 mRNA (PMID 23557933)
- [Plant Extracts co-treated with Resveratrol] results in decreased expression of NT5DC4 mRNA (PMID 23557933)
- [Plant Extracts co-treated with Resveratrol] results in increased expression of NTAQ1 mRNA (PMID 23557933)
- [Coumestrol co-treated with Resveratrol] results in decreased expression of NTN4 mRNA (PMID 19167446)
- [Plant Extracts co-treated with Resveratrol] results in decreased expression of NTNG1 mRNA (PMID 23557933)
- [Plant Extracts co-treated with Resveratrol] results in decreased expression of NTSR2 mRNA (PMID 23557933)
- [Plant Extracts co-treated with Resveratrol] results in increased expression of NUBP1 mRNA (PMID 23557933)
- [Plant Extracts co-treated with Resveratrol] results in increased expression of NUBPL mRNA (PMID 23557933)
- [Plant Extracts co-treated with Resveratrol] results in decreased expression of NUCKS1 mRNA (PMID 23557933)
- [Plant Extracts co-treated with Resveratrol] results in increased expression of NUDC mRNA (PMID 23557933)
- [Plant Extracts co-treated with Resveratrol] results in increased expression of NUDCD2 mRNA (PMID 23557933)
- [Coumestrol co-treated with Resveratrol] results in increased expression of NUDT1 mRNA (PMID 19167446)
- [Plant Extracts co-treated with Resveratrol] results in increased expression of NUDT13 mRNA (PMID 23557933)
- [Coumestrol co-treated with Resveratrol] results in decreased expression of NUDT16 mRNA (PMID 19167446)
- [Plant Extracts co-treated with Resveratrol] results in increased expression of NUDT21 mRNA (PMID 23557933)
- [Plant Extracts co-treated with Resveratrol] results in increased expression of NUF2 mRNA (PMID 23557933)
- [Plant Extracts co-treated with Resveratrol] results in decreased expression of NUMBL mRNA (PMID 23557933)
- [Coumestrol co-treated with Resveratrol] results in increased expression of NUP107 mRNA (PMID 19167446)
- [Plant Extracts co-treated with Resveratrol] results in increased expression of NUP107 mRNA (PMID 23557933)
- [Plant Extracts co-treated with Resveratrol] results in increased expression of NUP133 mRNA (PMID 23557933)
- [Coumestrol co-treated with Resveratrol] results in increased expression of NUP155 mRNA (PMID 19167446)
- [Plant Extracts co-treated with Resveratrol] results in increased expression of NUP155 mRNA (PMID 23557933)
- [Plant Extracts co-treated with Resveratrol] results in increased expression of NUP205 mRNA (PMID 23557933)
- [Coumestrol co-treated with Resveratrol] results in increased expression of NUP210 mRNA (PMID 19167446)
- [Plant Extracts co-treated with Resveratrol] results in increased expression of NUP54 mRNA (PMID 23557933)
- [Plant Extracts co-treated with Resveratrol] results in increased expression of NUP58 mRNA (PMID 23557933)
- [Plant Extracts co-treated with Resveratrol] results in increased expression of NUP93 mRNA (PMID 23557933)
- [Coumestrol co-treated with Resveratrol] results in increased expression of NUSAP1 mRNA (PMID 19167446)
- [Plant Extracts co-treated with Resveratrol] results in decreased expression of NUTM2A mRNA (PMID 23557933)
- [Plant Extracts co-treated with Resveratrol] results in decreased expression of NUTM2D mRNA (PMID 23557933)
- [Plant Extracts co-treated with Resveratrol] results in decreased expression of NUTM2F mRNA (PMID 23557933)
- [Plant Extracts co-treated with Resveratrol] results in decreased expression of NXPE2 mRNA (PMID 23557933)
- [Plant Extracts co-treated with Resveratrol] results in decreased expression of NXPH1 mRNA (PMID 23557933)
- [Plant Extracts co-treated with Resveratrol] results in decreased expression of NXPH2 mRNA (PMID 23557933)
- [Plant Extracts co-treated with Resveratrol] results in decreased expression of NXPH3 mRNA (PMID 23557933)
- [Plant Extracts co-treated with Resveratrol] results in decreased expression of NYAP1 mRNA (PMID 23557933)
- [Plant Extracts co-treated with Resveratrol] results in decreased expression of NYAP2 mRNA (PMID 23557933)
- [Lipopolysaccharides co-treated with Resveratrol] results in increased expression of NYNRIN mRNA (PMID 26667767)
- [Plant Extracts co-treated with Resveratrol] results in decreased expression of NYNRIN mRNA (PMID 23557933)
- [Plant Extracts co-treated with Resveratrol] results in decreased expression of NYX mRNA (PMID 23557933)
- [Plant Extracts co-treated with Resveratrol] results in increased expression of OARD1 mRNA (PMID 23557933)
- [Plant Extracts co-treated with Resveratrol] results in increased expression of OAT mRNA (PMID 23557933)
- [Plant Extracts co-treated with Resveratrol] results in increased expression of OAZ2 mRNA (PMID 23557933)
- [Plant Extracts co-treated with Resveratrol] results in increased expression of OBI1 mRNA (PMID 23557933)
- [Plant Extracts co-treated with Resveratrol] results in decreased expression of OBP2A mRNA (PMID 23557933)
- [Plant Extracts co-treated with Resveratrol] results in decreased expression of OBSL1 mRNA (PMID 23557933)
- Resveratrol inhibits the reaction [Arsenic Trioxide results in decreased expression of OCLN protein] (PMID 32683294)
- [Plant Extracts co-treated with Resveratrol] results in increased expression of OCRL mRNA (PMID 23557933)
- [Plant Extracts co-treated with Resveratrol] results in decreased expression of OCSTAMP mRNA (PMID 23557933)
- Resveratrol results in decreased expression of and results in decreased activity of ODC1 protein (PMID 12663506)
- thermozymocidin inhibits the reaction [Resveratrol results in decreased activity of ODC1 protein] (PMID 17521618)
- [Plant Extracts co-treated with Resveratrol] results in increased expression of ODF2 mRNA (PMID 23557933)
- [Plant Extracts co-treated with Resveratrol] results in increased expression of ODR4 mRNA (PMID 23557933)
- [Plant Extracts co-treated with Resveratrol] results in increased expression of OFD1 mRNA (PMID 23557933)
- [Plant Extracts co-treated with Resveratrol] results in increased expression of OGA mRNA (PMID 23557933)
- [Lipopolysaccharides co-treated with Resveratrol] results in increased expression of OGDHL mRNA (PMID 26667767)
- [Plant Extracts co-treated with Resveratrol] results in increased expression of OGFOD1 mRNA (PMID 23557933)
- Resveratrol inhibits the reaction [Lipopolysaccharides results in increased expression of OGT protein] (PMID 38437956)
- [Coumestrol co-treated with Resveratrol] results in increased expression of OIP5 mRNA (PMID 19167446)
- [Plant Extracts co-treated with Resveratrol] results in decreased expression of OIT3 mRNA (PMID 23557933)
- [Coumestrol co-treated with Resveratrol] results in increased expression of OLFM1 mRNA (PMID 19167446)
- [Plant Extracts co-treated with Resveratrol] results in decreased expression of OLFM3 mRNA (PMID 23557933)
- [Plant Extracts co-treated with Resveratrol] results in decreased expression of OLFML3 mRNA (PMID 23557933)
- [Plant Extracts co-treated with Resveratrol] results in decreased expression of OLIG2 mRNA (PMID 23557933)
- [Plant Extracts co-treated with Resveratrol] results in decreased expression of OLIG3 mRNA (PMID 23557933)
- OLR1 protein results in decreased susceptibility to Resveratrol (PMID 20940732)
- [Plant Extracts co-treated with Resveratrol] results in increased expression of OPA1 mRNA (PMID 23557933)
- [Plant Extracts co-treated with Resveratrol] results in decreased expression of OPLAH mRNA (PMID 23557933)
- [Plant Extracts co-treated with Resveratrol] results in decreased expression of OPN1MW2 mRNA (PMID 23557933)
- [Plant Extracts co-treated with Resveratrol] results in decreased expression of OPN1SW mRNA (PMID 23557933)
- [Plant Extracts co-treated with Resveratrol] results in decreased expression of OPN4 mRNA (PMID 23557933)
- [Plant Extracts co-treated with Resveratrol] results in decreased expression of OPN5 mRNA (PMID 23557933)
- [Plant Extracts co-treated with Resveratrol] results in decreased expression of OPRD1 mRNA (PMID 23557933)
- [Plant Extracts co-treated with Resveratrol] results in decreased expression of OPTC mRNA (PMID 23557933)
- [Plant Extracts co-treated with Resveratrol] results in decreased expression of OR10G2 mRNA (PMID 23557933)
- [Plant Extracts co-treated with Resveratrol] results in decreased expression of OR10G7 mRNA (PMID 23557933)
- [Plant Extracts co-treated with Resveratrol] results in decreased expression of OR10H2 mRNA (PMID 23557933)
- [Plant Extracts co-treated with Resveratrol] results in decreased expression of OR10H5 mRNA (PMID 23557933)
- [Plant Extracts co-treated with Resveratrol] results in decreased expression of OR10J3 mRNA (PMID 23557933)
- [Plant Extracts co-treated with Resveratrol] results in decreased expression of OR10K1 mRNA (PMID 23557933)
- [Plant Extracts co-treated with Resveratrol] results in decreased expression of OR10Z1 mRNA (PMID 23557933)
- [Plant Extracts co-treated with Resveratrol] results in decreased expression of OR11G2 mRNA (PMID 23557933)
- [Plant Extracts co-treated with Resveratrol] results in decreased expression of OR13J1 mRNA (PMID 23557933)
- [Plant Extracts co-treated with Resveratrol] results in decreased expression of OR1A2 mRNA (PMID 23557933)
- [Plant Extracts co-treated with Resveratrol] results in decreased expression of OR1D2 mRNA (PMID 23557933)
- [Plant Extracts co-treated with Resveratrol] results in decreased expression of OR1D4 mRNA (PMID 23557933)
- [Plant Extracts co-treated with Resveratrol] results in decreased expression of OR1F1 mRNA (PMID 23557933)
- [Plant Extracts co-treated with Resveratrol] results in decreased expression of OR1I1 mRNA (PMID 23557933)
- [Plant Extracts co-treated with Resveratrol] results in decreased expression of OR1K1 mRNA (PMID 23557933)
- [Plant Extracts co-treated with Resveratrol] results in decreased expression of OR2A2 mRNA (PMID 23557933)
- [Plant Extracts co-treated with Resveratrol] results in decreased expression of OR2B11 mRNA (PMID 23557933)
- [Plant Extracts co-treated with Resveratrol] results in decreased expression of OR2G6 mRNA (PMID 23557933)
- [Plant Extracts co-treated with Resveratrol] results in decreased expression of OR2H2 mRNA (PMID 23557933)
- [Plant Extracts co-treated with Resveratrol] results in decreased expression of OR2M1P mRNA (PMID 23557933)
- [Plant Extracts co-treated with Resveratrol] results in decreased expression of OR2S2 mRNA (PMID 23557933)
- [Plant Extracts co-treated with Resveratrol] results in decreased expression of OR2T11 mRNA (PMID 23557933)
- [Plant Extracts co-treated with Resveratrol] results in decreased expression of OR2T2 mRNA (PMID 23557933)
- [Plant Extracts co-treated with Resveratrol] results in decreased expression of OR2T3 mRNA (PMID 23557933)
- [Plant Extracts co-treated with Resveratrol] results in decreased expression of OR2T33 mRNA (PMID 23557933)
- [Plant Extracts co-treated with Resveratrol] results in decreased expression of OR2T34 mRNA (PMID 23557933)
- [Plant Extracts co-treated with Resveratrol] results in decreased expression of OR2T35 mRNA (PMID 23557933)
- [Plant Extracts co-treated with Resveratrol] results in decreased expression of OR2T6 mRNA (PMID 23557933)
- [Plant Extracts co-treated with Resveratrol] results in decreased expression of OR2Z1 mRNA (PMID 23557933)
- [Plant Extracts co-treated with Resveratrol] results in decreased expression of OR3A4P mRNA (PMID 23557933)
- [Plant Extracts co-treated with Resveratrol] results in decreased expression of OR4C3 mRNA (PMID 23557933)
- [Plant Extracts co-treated with Resveratrol] results in decreased expression of OR4D11 mRNA (PMID 23557933)
- [Plant Extracts co-treated with Resveratrol] results in decreased expression of OR4F15 mRNA (PMID 23557933)
- [Plant Extracts co-treated with Resveratrol] results in decreased expression of OR4K17 mRNA (PMID 23557933)
- [Plant Extracts co-treated with Resveratrol] results in decreased expression of OR51A7 mRNA (PMID 23557933)
- [Plant Extracts co-treated with Resveratrol] results in decreased expression of OR51E2 mRNA (PMID 23557933)
- [Plant Extracts co-treated with Resveratrol] results in decreased expression of OR51F2 mRNA (PMID 23557933)
- [Plant Extracts co-treated with Resveratrol] results in decreased expression of OR51G1 mRNA (PMID 23557933)
- [Plant Extracts co-treated with Resveratrol] results in decreased expression of OR51Q1 mRNA (PMID 23557933)
- [Plant Extracts co-treated with Resveratrol] results in decreased expression of OR51S1 mRNA (PMID 23557933)
- [Plant Extracts co-treated with Resveratrol] results in decreased expression of OR51V1 mRNA (PMID 23557933)
- [Plant Extracts co-treated with Resveratrol] results in decreased expression of OR52E4 mRNA (PMID 23557933)
- [Plant Extracts co-treated with Resveratrol] results in decreased expression of OR52I2 mRNA (PMID 23557933)
- [Plant Extracts co-treated with Resveratrol] results in decreased expression of OR52L1 mRNA (PMID 23557933)
- [Plant Extracts co-treated with Resveratrol] results in decreased expression of OR52N1 mRNA (PMID 23557933)
- [Plant Extracts co-treated with Resveratrol] results in decreased expression of OR52W1 mRNA (PMID 23557933)
- [Plant Extracts co-treated with Resveratrol] results in decreased expression of OR56A1 mRNA (PMID 23557933)
- [Plant Extracts co-treated with Resveratrol] results in decreased expression of OR5AR1 mRNA (PMID 23557933)
- [Plant Extracts co-treated with Resveratrol] results in decreased expression of OR5AU1 mRNA (PMID 23557933)
- [Plant Extracts co-treated with Resveratrol] results in decreased expression of OR5C1 mRNA (PMID 23557933)
- [Plant Extracts co-treated with Resveratrol] results in decreased expression of OR5H14 mRNA (PMID 23557933)
- [Plant Extracts co-treated with Resveratrol] results in decreased expression of OR5K2 mRNA (PMID 23557933)
- [Plant Extracts co-treated with Resveratrol] results in decreased expression of OR5L1 mRNA (PMID 23557933)
- [Plant Extracts co-treated with Resveratrol] results in decreased expression of OR5M10 mRNA (PMID 23557933)
- [Plant Extracts co-treated with Resveratrol] results in decreased expression of OR5M11 mRNA (PMID 23557933)
- [Plant Extracts co-treated with Resveratrol] results in decreased expression of OR5T2 mRNA (PMID 23557933)
- [Plant Extracts co-treated with Resveratrol] results in decreased expression of OR6C4 mRNA (PMID 23557933)
- [Plant Extracts co-treated with Resveratrol] results in decreased expression of OR6J1 mRNA (PMID 23557933)
- [Plant Extracts co-treated with Resveratrol] results in decreased expression of OR6K3 mRNA (PMID 23557933)
- [Plant Extracts co-treated with Resveratrol] results in decreased expression of OR6N1 mRNA (PMID 23557933)
- [Plant Extracts co-treated with Resveratrol] results in decreased expression of OR6Q1 mRNA (PMID 23557933)
